Cox8a (MGI:MGI:105959)
GO-CAM causal activity model. Organism: Mus musculus.

Other statements:
- Cox8a (located in mitochondrion (part of brain)) [PMID 14651853]
- Cox8a (located in mitochondrion (part of liver)) [PMID 14651853]
- Cox8a (located in mitochondrion (part of metanephros)) [PMID 14651853]
- Cox8a (located in mitochondrion) [PMID 18614015]